# Colanic acid biosynthesis protein wcaK (wcaK, b2045, UniProt P71242)

Organism: Escherichia coli K-12 MG1655
EC: 2.-.-.-
General function: Involved in transferase activity
Specific function: Specific function unknown

## Pathways
colanic acid building blocks biosynthesis (PW000951)

## Metabolites
Adenosine triphosphate; ADP; D-Galactose; Galactose 1-phosphate; Hydrogen ion

## References
PMID 9278503, PMID 16738553, PMID 8759852